Roles of biosynthetic trafficking for animal development
Key roles of Arf small G proteins and biosynthetic trafficking for animal development. Francisco F. Rodrigues, et al. Small GTPases. 2019 Nov;10(6):403-410. PMC6748413, F1

Roles of biosynthetic trafficking for animal development. (A) The biosynthetic secretory pathway and its molecular regulators. The Sar1 small G protein promotes anterograde traffic from the endoplasmic reticulum (ER) by promoting the assembly of COPII-coated vesicles. At the Golgi, Arf1, Arf4, and Arf5 regulate retrograde COPI vesicle trafficking. At the trans Golgi network (TGN), Arfs assemble clathrin-coated vesicles to deliver biomolecules to endosomal compartments and the plasma membrane (PM). (B) Developmental processes under high secretory demand. Left, delivery of membrane to cleavage furrows promotes their ingression for embryo cleavage. Middle, PM growth promotes dendritic growth and arborisation. Right, secretion of ECM promotes bone development. (C) Developmental processes regulated by biosynthetic trafficking in polarized epithelial cells. Left, increases in apical membrane and apical ECM secretion promotes lumen growth in epithelial tubes. Middle, trafficking of polarity determinants promotes the establishment and maintenance of planar cell polarity. Right, biosynthetic trafficking promotes the formation and maintenance of primary cilia. See main text for details.

Candidate Homo sapiens genes, from OCR of the figure and alias matching: EIF2B5, RTRAF, TRA-TGC7-1, BMP1, PRCP, PGPEP1
